Orc5:Orc3:Orc2:origin (Orc5:Orc3:Orc2:origin [nucleoplasm])
Signalling relations curated in SPIKE. Organism: Homo sapiens.
Generated from Reactome Orc5_Orc3_Orc2_origin__nucleoplasm_1

Complex with members: Orc3:Orc2:origin, ORC5
Member of: Orc4:Orc5:Orc3:Orc2:origin (complex)